2-(5Z,8Z,11Z,14Z)-eicosatetraenoyl-sn-glycero-3-phosphocholine + AH2 + O2 = 2-[(15R)-hydroxy-(5Z,8Z,11Z,13E)-eicosatetraenoyl]-sn-glycero-3-phosphocholine + A + H2O
Rhea reaction RHEA:53680

Left side:
- 2-(5Z,8Z,11Z,14Z)-eicosatetraenoyl-sn-glycero-3-phosphocholine [2-arachidonoyl-sn-glycero-3-phosphocholine]: CHEBI:76079; formula C28H50NO7P, charge 0; SMILES CCCCC/C=C\C/C=C\C/C=C\C/C=C\CCCC(=O)O[C@H](CO)COP(=O)([O-])OCC[N+](C)(C)C
- AH2 [hydrogen donor]: CHEBI:17499; formula H2R, charge 0; SMILES [H]*[H]
- O2 [dioxygen]: CHEBI:15379; formula O2, charge 0; SMILES O=O
Right side:
- 2-[(15R)-hydroxy-(5Z,8Z,11Z,13E)-eicosatetraenoyl]-sn-glycero-3-phosphocholine [2-[(15R)-hydroxy-(5Z,8Z,11Z,13E)-icosatetraenoyl]-sn-glycero-3-phosphocholine]: CHEBI:137583; formula C28H50NO8P, charge 0; SMILES CCCCC[C@@H](O)/C=C/C=C\C/C=C\C/C=C\CCCC(=O)O[C@H](CO)COP(=O)([O-])OCC[N+](C)(C)C
- A [hydrogen acceptor]: CHEBI:13193; formula R, charge 0; SMILES *
- H2O [water]: CHEBI:15377; formula H2O, charge 0; SMILES O
Reaction SMILES (left to right): CCCCC/C=C\C/C=C\C/C=C\C/C=C\CCCC(=O)O[C@H](CO)COP(=O)([O-])OCC[N+](C)(C)C.[H]*[H].O=O>>CCCCC[C@@H](O)/C=C/C=C\C/C=C\C/C=C\CCCC(=O)O[C@H](CO)COP(=O)([O-])OCC[N+](C)(C)C.*.[H]O[H]
Status: approved, chemically balanced.

Enzymes curated in Swiss-Prot (9 proteins, 9 organisms):
- Homo sapiens (Human): PTGS2, Prostaglandin G/H synthase 2 (P35354; physiological direction left-to-right; experimental; PMID:27642067)
- Bos taurus (Bovine): PTGS2, Prostaglandin G/H synthase 2 (O62698; physiological direction left-to-right; by similarity)
- Cavia porcellus (Guinea pig): PTGS2, Prostaglandin G/H synthase 2 (P70682; physiological direction left-to-right; by similarity)
- Equus caballus (Horse): PTGS2, Prostaglandin G/H synthase 2 (O19183; physiological direction left-to-right; by similarity)
- Mus musculus (Mouse): Ptgs2, Prostaglandin G/H synthase 2 (Q05769; physiological direction left-to-right; by similarity)
- Neogale vison (American mink) (Mustela vison): PTGS2, Prostaglandin G/H synthase 2 (O62725; physiological direction left-to-right; by similarity)
- Oryctolagus cuniculus (Rabbit): PTGS2, Prostaglandin G/H synthase 2 (O02768; physiological direction left-to-right; by similarity)
- Ovis aries (Sheep): PTGS2, Prostaglandin G/H synthase 2 (P79208; physiological direction left-to-right; by similarity)
- Rattus norvegicus (Rat): Ptgs2, Prostaglandin G/H synthase 2 (P35355; physiological direction left-to-right; by similarity)

Literature: PMID:27642067
